Organism: Homo sapiens
Category: Drug Action

Compounds and other labels in the diagram:
Tetrabenazine

Pathway: Tetrabenazine Drug Metabolism Action Pathway (PW145594)